iNRG857_1313: Reactions with no subsystem
Organism: Escherichia coli O83:H1 str. NRG 857C
25 reactions and 30 genes.

reaction | equation | compartment | EC | gene rule | PMID
DKFPS2: 6 deoxy 5 ketofructose 1 phosphate synthase 2 (from fdp) | D-Fructose 1,6-bisphosphate + Methylglyoxal => 6-deoxy-5-ketofructose 1-phosphate + Glyceraldehyde 3-phosphate | cytosol | 2.2.1.11 | fbp2 | -
NTP7: Nucleoside-triphosphatase (UTP) | H2O + UTP => H+ + Phosphate + UDP | cytosol | 3.6.1.39, 3.6.1.5, 3.1.3.2, 3.6.1.15 | ntpd2 | -
HEPK2: LPS heptose kinase II (LPS core synthesis) | ATP + Heptosyl-phospho-heptosyl-heptosyl-kdo2-lipidA => ADP + H+ + Phospho-heptosyl-phospho-heptosyl-heptosyl-kdo2-lipidA | cytosol | - | rfaY | -
DGUNC: Diguanylate cyclase | 2 GTP => Cyclic diguanosine monophosphate + 2 Diphosphate | cytosol | - | dgc6 or dgc1 or dgc2 or dgc7 or yedQ or dgc3 or dgc4 or dgc5 | -
GLCTR2: Glucosyltransferase II (LPS core synthesis) | Galactosyl-glucosyl-inner core oligosaccharide lipid A + UDPglucose => Glucosyl-galactosyl-glucosyl-inner core oligosaccharide lipid A + H+ + UDP | cytosol | - | rfaI | -
GLCTR3: Glucosyltransferase III (LPS core synthesis) | Glucosyl-galactosyl-glucosyl-inner core oligosaccharide lipid A + UDPglucose => Glucosyl-glucosyl-galactosyl-glucosyl-inner core oligosaccharide lipid A + H+ + UDP | cytosol | - | NRG857_18025 | -
SBDH: L-sorbosone dehydrogenase | NADP+ + D-Sorbitol 6-phosphate => H+ + NADPH + Sorbose 1-phosphate | cytosol | - | NRG857_20060 | -
ALDD31: Aminoacetaldehyde oxidation | Aminoacetaldehyde + H2O + NAD+ => Glycine + 2 H+ + NADH | cytosol | - | NRG857_17850 | -
GLXO1: Glyoxylate oxidase | Glyoxylate + H2O + NAD+ => 2 H+ + NADH + Oxalate | cytosol | - | NRG857_17850 | -
4ABUTD: 4-Aminobutyraldehyde:NAD+ oxidoreductase | 4-Aminobutanal + H2O + NADP+ => 4-Aminobutanoate + 2 H+ + NADPH | cytosol | 1.2.1.3 | NRG857_17850 | -
GLYALDDr: D-Glyceraldehyde dehydrogenase | D-Glyceraldehyde + H2O + NAD+ => (R)-Glycerate + 2 H+ + NADH | cytosol | 1.2.1.3 | NRG857_17850 | -
NICRNS: Nicotinate D-ribonucleotide synthase (ATP) | ATP + Nicotinate D-ribonucleoside => ADP + H+ + Nicotinate D-ribonucleotide | cytosol | 2.7.1.173 | NRG857_19690 or NRG857_19680 or NRG857_19685 | -
URFGTT | 2-Octaprenyl-6-methoxy-1,4-benzoquinone + S-Adenosyl-L-methionine => 2-Octaprenyl-3-methyl-6-methoxy-1,4-benzoquinone + S-Adenosyl-L-homocysteine + H+ | cytosol | 2.1.1.163, 2.1.1.201 | ubiE [NRG857_19145] | -
AH6PI: Arabino-3-hexulose-6-P Isomerase | Arabino-3-hexulose-6-P => D-Fructose 6-phosphate | cytosol | - | NRG857_10055 | -
NMNHYD: Nicotinamide ribonucleotide phosphohydrolase | H2O + NMN => Phosphate + N Ribosylnicotinamide | cytosol | 3.1.3.5, 3.1.3.- | NRG857_19690 or NRG857_19680 or NRG857_19685 | -
G3PCT: Glycerol-3-phosphate cytidylyltransferase | CTP + Glycerol 3-phosphate + H+ => CDPglycerol C12H19N3O13P2 + Diphosphate | cytosol | 2.7.7.39 | NRG857_14640 | -
3HBCOAHL: 3-hydroxyisobutyryl-CoA hydrolase | (S)-3-Hydroxyisobutyryl-CoA + H2O => 3-Hydroxy-2-methylpropanoate + CoA + H+ | cytosol | 3.1.2.4 | NRG857_21395 | -
DMALRED: (S)-Malate:(acceptor) oxidoreductase | FAD + L-Malate => FADH2 + Oxaloacetate | cytosol | 1.1.5.4 | NRG857_11215 | -
ALDD2x: Aldehyde dehydrogenase (acetaldehyde, NAD) | Acetaldehyde + H2O + NAD+ => Acetate + 2 H+ + NADH | cytosol | 1.2.1.3, 1.2.1.5 | NRG857_17850 | -
IMACTD: Imidazole acetaldeyde dehydrogenase | H2O + Imidazole-4-acetaldehyde + NAD+ => 2 H+ + Imidazole-4-acetate + NADH | cytosol | 1.2.1.3 | NRG857_17850 | -
AMMQT8_2: S-adenosylmethione:2-demethylmenaquinone methyltransferase | 2-Demethylmenaquinone 8 + S-Adenosyl-L-methionine => S-Adenosyl-L-homocysteine + H+ + Menaquinone 8 | cytosol | - | ubiE [NRG857_19145] | -
PDHcr: Pyruvate dehydrogenase (dihydrolipoamide dehydrogenase) reversible | Dihydrolipoamide C8H17NOS2 + NAD+ => H+ + Lipoamide C8H15NOS2 + NADH | cytosol | 1.8.1.4 | NRG857_20265 | -
CELLBpts_1: Cellobiose transport via PEP:Pyr PTS | Cellobiose [extracellular space] + Phosphoenolpyruvate [cytosol] => 6-Phospho-beta-D-glucosyl-(1,4)-D-glucose [cytosol] + Pyruvate [periplasm] | several | - | NRG857_07585 or (NRG857_08695 and NRG857_07580) | -
LYSAM: Lysine 2,3-aminomutase | L-Lysine => (3S)-3,6-Diaminohexanoate | cytosol | 5.4.3.2 | NRG857_21090 | -
DHACOAH: 2,3-dehydroadipyl-CoA hydratase | 2,3-dehydroadipyl-CoA + H2O => (3S)-3-Hydroxyadipyl-CoA | cytosol | 4.2.1.17 | fadB [NRG857_19200] or fadJ [NRG857_11850] | -

Genes: fbp2, ntpd2, rfaY, dgc6, dgc1, dgc2, dgc7, yedQ, dgc3, dgc4, dgc5, rfaI, NRG857_20060, NRG857_17850, NRG857_18025, NRG857_19690, NRG857_19680, NRG857_19685, ubiE, NRG857_10055, NRG857_14640, NRG857_21395, NRG857_11215, NRG857_20265, NRG857_07585, NRG857_08695, NRG857_07580, NRG857_21090, fadB, fadJ